# RBM8A
Organism: Homo sapiens

Complexes listed under this subunit:
- HT_DM_Cluster179: MAGOH, MAGOHB, PYM1, RBM8A [Compleat; PMID 22036573]
- IPO13-RBM8A-MAGOH complex: IPO13, MAGOH, RBM8A [CORUM, Compleat; PMID 11447110]
- HT_SC_Cluster90: PCF11, IMPDH2, IMPDH1, CSTF2, CSTF3, CLP1, CSTF2T, GMPR2, RBM8A [Compleat]
- SMG1-UPF2-Y14-MAGOH-UPF3B-EIF4A3 complex: EIF4A3, MAGOH, SMG1, UPF3B, UPF2, RBM8A [CORUM; PMID 16452507]
- Exon junction complex (EIF4A3, MLN51, UPF3B, MAGOH, Y14): CASC3, EIF4A3, MAGOH, Q0VAK7, RBM8A [CORUM; PMID 16209946]
- Exon junction subcomplex MAGOHB-Y14: MAGOHB, RBM8A [ComplexPortal, hu.MAP; PMID 21289489, 23115303, 14755292, 12781131]
- Exon junction complex (F4A3-MLN51-UPF3B-MAGOH-Y14-PYM): CASC3, EIF4A3, MAGOH, PYM1, UPF3B, RBM8A [Compleat; PMID 16209946]
- Exon junction complex (EIF4A3, MLN51, UPF3B, MAGOH, Y14, PYM): CASC3, EIF4A3, MAGOH, Q0VAK7, PYM1, RBM8A [CORUM; PMID 16209946]
- Y14-Magoh complex: MAGOH x2, RBM8A x2 [CORUM, Compleat, ComplexPortal, PDB; PMID 21289489, 12781131, 23115303, 14755292, 16923391; PDB:1p27]
- Exon junction complex (EIF4A3-MLN51-UPF3B-MAGOH-Y14): CASC3 x2, EIF4A3 x2, MAGOH x2, UPF3B x3, RBM8A x2 [Compleat, PDB; PMID 16209946; PDB:2xb2]
- Exon junction core complex, MAGOHB variant: CASC3, EIF4A3, MAGOHB, RBM8A [ComplexPortal; PMID 21289489, 11532962, 14755292, 18164611, 19478851, 16923391; PDB:2j0u]
- ALYREF-binding exon junction complex: EIF4A3 x6, MAGOH x6, ALYREF x6, RBM8A x6 [ComplexPortal, PDB; PMID 35406756, 37020021, 14755292, 32517083; PDB:7ZNJ, PDB:7znj]
- mRNA cleavage factor complex (CFI): HNRNPDL, MSI1, PCF11, HNRNPA1, HNRNPA2B1, CSTF2, HNRNPA3, CSTF3, HNRNPA0, HNRNPD, CLP1, MSI2, DAZAP1, HNRNPAB, CSTF2T, RBM8A [Compleat; PMID 11344258]
- Exon junction complex: CASC3 x2, EIF4A3 x2, MAGOH x2, RBM8A x2 [CORUM, Compleat, ComplexPortal, PDB, SIGNOR; PMID 21289489, 16797590, 11532962, 18164611, 14755292, 19478851, 16923391, 16314458; PDB:2j0u, PDB:2J0Q, PDB:2hyi, PDB:2j0s, PDB:3ex7, PDB:2j0q, PDB:1p27, PDB:2HYI]